A biochemical reaction

[Equation]
D-Arginine + H2O + Oxygen <=> 5-Guanidino-2-oxopentanoate + Ammonia + Hydrogen peroxide

[Compounds]
H2O (C00001, H2O)
Oxygen (C00007, O2)
Ammonia (C00014, NH3)
Hydrogen peroxide (C00027, H2O2)
D-Arginine (C00792, C6H14N4O2)
5-Guanidino-2-oxopentanoate (C03771, C6H11N3O3)

[Substrate-product pairs]
D-Arginine / 5-Guanidino-2-oxopentanoate (RC00006)
Oxygen / Hydrogen peroxide (RC02755)

[Pathways]
D-Amino acid metabolism (map00470)
Metabolic pathways (map01100)

Name of this reaction: D-arginine:oxygen oxidoreductase (deaminating)
KEGG reaction R02923

[Enzymes]
D-amino-acid oxidase (EC 1.4.3.3)

[Orthologs]
D-amino-acid oxidase (DAO, aao, K00273): human DAO

[Cross-references]
RHEA: 78222
